RHEA:86691: beta-citrylglutamate + H2O = citrate + L-glutamate

Left side:
- beta-citrylglutamate [β-citrylglutamate(4−)]: CHEBI:76942; formula C11H11NO10, charge -4; SMILES O=C([O-])CC[C@H](NC(=O)C(O)(CC(=O)[O-])CC(=O)[O-])C(=O)[O-]
- H2O [water]: CHEBI:15377; formula H2O, charge 0; SMILES O
Right side:
- citrate [citrate(3−)]: CHEBI:16947; formula C6H5O7, charge -3; SMILES O=C([O-])CC(O)(CC(=O)[O-])C(=O)[O-]
- L-glutamate [L-glutamate(1−)]: CHEBI:29985; formula C5H8NO4, charge -1; SMILES [NH3+][C@@H](CCC(=O)[O-])C(=O)[O-]
Reaction SMILES (left to right): O=C([O-])CC[C@H](NC(=O)C(O)(CC(=O)[O-])CC(=O)[O-])C(=O)[O-].[H]O[H]>>O=C([O-])CC(O)(CC(=O)[O-])C(=O)[O-].[NH3+][C@@H](CCC(=O)[O-])C(=O)[O-]
Status: approved, chemically balanced.
Cross-references: MetaCyc RXN-20717

Literature: PMID:21908619, PMID:6414521, PMID:7612651
